Candidate Mus musculus genes, from OCR of the figure and alias matching: oh, Ncoa4, Fth1

Caption: The underlying mechanism of DHQ against silica-induced lung fibrosis.
Paper: Dihydroquercetin Attenuates Silica-Induced Pulmonary Fibrosis by Inhibiting Ferroptosis Signaling Pathway. Leyong Yuan, et al. Front Pharmacol. 2022;13:845600. PMC9133504, F6
Pathway figure: Dihydroquercetin Attenuates Silica-Induced Pulmonary Fibrosis by Inhibiting Ferroptosis Signaling Pathway
